Pathway figure: IL-23/IL-17 signaling transduction
Paper: The IL-23/IL-17 Pathway in Inflammatory Skin Diseases: From Bench to Bedside. Taoming Liu, et al. Front Immunol. 2020;11:594735. PMC7705238, Figure 1
Text mining of the figure suggests these Homo sapiens genes: IL23R, IL17RC, JAK2, TK2, STAT3, TRAF2, TRAF3, TRAF4

Caption: IL-23/IL-17 signaling transduction. IL-23 is important in differentiation of Th17 cells, by promoting the production of IL-17A, IL-17F, TNF, and IL-6. IL-23 is heterodimeric and composed of IL-12p40 and IL-23p19. Binding to its receptors, IL-23 involves in phosphorylation of JAKs and TYK, as well as phosphorylation and dimerization of STAT3. Subsequently, STAT3 homodimers regulates the expression of ROR-γt to promote the gene expression. The combination of IL-17A/A, IL-17A/F, or IL-17F/F cytokine with IL-17RA and IL-17RC is found to be a crucial complex of immune response. IL-17R acts on Act1 through interaction platform of the SEFIR domain. Upon ligand binding, Act1 activates NF-κB, C/EBP family, and MAPK pathway by inducing various TRAF proteins. Act1 is essential for mediating ubiquitination of TRAF6, then TRAF6 triggers a positive reaction in multiple different pathways. TRAF6 recruits and stimulates the TAK1 and IKK complex, leading to activation of NF-κB pathway. IL-17R-Act1 complex together with TRAF4, MEKK3, and MEK5 to promote activation of ERK5. In addition, ACT1-TRAF2-TRAF5 complex is capable to maintain the mRNA stability targeting the IL-17 gene. The inhibitors A20 and TRAF3 are linked with IL-17RA, dependent on the CBAD. C/EBP, CCAAT/enhancer-binding proteins; NF-κB, canonical nuclear factor-κB; MAPK, mitogen-activated protein kinase; TRAF, tumor necrosis factor receptor associated factor; TAK1, transforming growth factor-β activated kinase 1; IKK, inhibitor of kappa B kinase; ERK5, extracellular signal-regulated kinase 5; RORγt, retinoid-related orphan receptor-γt; STAT3, signal transducer and activator of transcription 3; JAK2, Janus activated kinase 2; TYK2, tyrosine kinase 2.
